MNXR170065: reaction in the MetaNetX namespace

Reaction: 1-hexadecanoyl-sn-glycero-3-phosphocholine + cholesteryl (5Z,8Z,11Z)-eicosatrienoate = 1-hexadecanoyl-2-(5Z,8Z,11Z-eicosatrienoyl)-sn-glycero-3-phosphocholine + cholesterol
Mass and charge balanced.
Compounds:
- 1-hexadecanoyl-sn-glycero-3-phosphocholine (MNXM1107742; chebi:72998), C24H50NO7P, charge 0, SMILES CCCCCCCCCCCCCCCC(=O)OC[C@@H](O)COP(=O)([O-])OCC[N+](C)(C)C
- cholesteryl (5Z,8Z,11Z)-eicosatrienoate (MNXM736468; chebi:88752), C47H78O2, charge 0, SMILES CCCCCCCC/C=C\C/C=C\C/C=C\CCCC(=O)O[C@H]1CC[C@@]2(C)C(=CC[C@H]3[C@@H]4CC[C@H]([C@H](C)CCCC(C)C)[C@@]4(C)CC[C@@H]32)C1
- 1-hexadecanoyl-2-(5Z,8Z,11Z-eicosatrienoyl)-sn-glycero-3-phosphocholine (MNXM69329; chebi:86119), C44H82NO8P, charge 0, SMILES CCCCCCCC/C=C\C/C=C\C/C=C\CCCC(=O)O[C@H](COC(=O)CCCCCCCCCCCCCCC)COP(=O)([O-])OCC[N+](C)(C)C
- cholesterol (MNXM726122; chebi:16113), C27H46O, charge 0, SMILES CC(C)CCC[C@@H](C)[C@H]1CC[C@H]2[C@@H]3CC=C4C[C@@H](O)CC[C@]4(C)[C@H]3CC[C@]12C

The same reaction in each source database:
- Rhea 53460: 1-hexadecanoyl-2-(5Z,8Z,11Z-eicosatrienoyl)-sn-glycero-3-phosphocholine + cholesterol = cholesteryl (5Z,8Z,11Z)-eicosatrienoate + 1-hexadecanoyl-sn-glycero-3-phosphocholine
